TIAF1 (TGFB1-induced anti-apoptotic factor 1)
Signalling relations curated in SPIKE. Organism: Homo sapiens.

- Interacts with: RNPS1 (Y2H) [PMID 17145710]; GRB2 (Y2H) [PMID 17145710]; RIPK3 (Y2H) [PMID 14743216, 17145710]; ATXN1 (Y2H) [PMID 16713569, 17145710]; SCAMP1 (IP) [PMID 16713569]